RAB8A (Homo sapiens): relations recorded in PhosphoSitePlus

RAB8A has its phosphorylation controlled by LRRK2 [PMID 23312004, 27251275, 30709905, 31292254, 32017888, 32227113 and 5 more]; MAP3K7 [PMID 23312004, 27251275, 30709905, 31292254, 32017888, 32227113 and 5 more]; STK24 [PMID 23312004, 27251275, 30709905, 31292254, 32017888, 32227113 and 5 more].